MNXR190082: Formation of Methyl-Histidine

Reaction: S-adenosyl-L-homocysteine + H(+) + N(pros)-methyl-L-histidine = L-histidine + S-adenosyl-L-methionine
Mass and charge balanced.
Compounds:
- S-adenosyl-L-homocysteine (MNXM1102167; chebi:57856), C14H20N6O5S, charge 0, SMILES NC1=NC=NC2=C1N=CN2[C@@H]1O[C@H](CSCC[C@H]([NH3+])C(=O)[O-])[C@@H](O)[C@H]1O
- H(+) (MNXM1; mnx:PROTON), H, charge 1, SMILES [H+]
- N(pros)-methyl-L-histidine (MNXM739680; chebi:143076), C7H11N3O2, charge 0, SMILES CN1C=NC=C1C[C@H]([NH3+])C(=O)[O-]
- L-histidine (MNXM1107769; chebi:57595), C6H9N3O2, charge 0, SMILES [NH3+][C@@H](CC1=CNC=N1)C(=O)[O-]
- S-adenosyl-L-methionine (MNXM1363767; chebi:59789), C15H23N6O5S, charge 1, SMILES C[S+](CC[C@H]([NH3+])C(=O)[O-])C[C@H]1O[C@@H](N2C=NC3=C2N=CN=C3N)[C@H](O)[C@@H]1O
EC numbers: 2.1.1.-

The same reaction in each source database:
- BiGG 3MHISc (Formation of Methyl-Histidine): S-Adenosyl-L-homocysteine + H+ + 3-Methylhistidine = S-Adenosyl-L-methionine + L-Histidine
- KEGG R01159 (S-adenosyl-L-methionine:L-histidine N-methyltransferase): L-Histidine + S-Adenosyl-L-methionine <=> N(pi)-Methyl-L-histidine + S-Adenosyl-L-homocysteine
- ModelSEED rxn00860 (S-adenosyl-L-methionine:L-histidine N-methyltransferase; HNRNP arginine N-methyltransferase; R01159): S-Adenosyl-homocysteine + H+ + 1-Methylhistidine = S-Adenosyl-L-methionine + L-Histidine
- VMH 3MHISc: S-Adenosyl-L-methionine + L-histidine => h + S-Adenosyl-L-homocysteine + 3-Methylhistidine
